aqp9b (ZFIN:ZDB-GENE-070911-1)
GO-CAM causal activity model. Organism: Danio rerio.

Annotated activities:
- aqp9b has arsenite transmembrane transporter activity [PMID 19939263]
- aqp9b has glycerol transmembrane transporter activity [PMID 19939263]
- aqp9b has urea transmembrane transporter activity [PMID 20149227]
- aqp9b has water transmembrane transporter activity [PMID 20149227]